Possible Homo sapiens genes, matched automatically to the figure's text: MTOR, ATG5, ATG7, BAX, BCL2

Caption: Oxyresveratrol controls the autophagy-apoptosis signal to modulate neuroblastoma cells. OxyR activates PI3K/Akt/mTOR and the inhibition of mTOR by rapamycin blocks autophagy, indicating an mTOR-dependent autophagic pathway. OxyR led to arrest at the G2/M phase of the cell cycle and activated mitochondria-mediated caspase-3 dependent apoptosis. OxyR was also revealed to increase Bax/Bcl-2 ratio without generating ROS or activating p53. When the p38 inhibitor, SB203580, was applied, OxyR was found to activate autophagy-apoptosis signaling in neuroblastoma cells.
Paper: Phytochemicals as a Complement to Cancer Chemotherapy: Pharmacological Modulation of the Autophagy-Apoptosis Pathway. Md. Ataur Rahman, et al. Front Pharmacol. 2021;12:639628. PMC8138161, F5
Pathway figure: Phytochemicals as a Complement to Cancer Chemotherapy: Pharmacological Modulation of the Autophagy-Apoptosis Pathway
